Curated chemical-gene interactions, Comparative Toxicogenomics Database
Organism: Mus musculus

Interactions in context:
- the compound inhibits the reaction [Ethanol results in increased expression of CASP3 protein] (PMID 28849987)
- the compound inhibits the reaction [Ethanol results in decreased activity of CAT protein] (PMID 28849987)
- [the compound co-treated with Oleic Acid] results in increased expression of CPT1A mRNA (PMID 26895660)
- [the compound co-treated with Palmitates] results in increased expression of CPT1A mRNA (PMID 26895660)
- MGAM protein results in increased metabolism of the compound (PMID 17585022)
- [the compound co-treated with Oleic Acid] results in increased expression of SCD1 mRNA (PMID 26895660)
- [the compound co-treated with Palmitates] results in increased expression of SCD1 mRNA (PMID 26895660)
- the compound inhibits the reaction [Ethanol results in decreased activity of SOD1 protein] (PMID 28849987)
- the compound inhibits the reaction [Ethanol results in increased expression of TP53 mRNA] (PMID 28849987)

Effects on cell and tissue processes:
- [Oleic Acid co-treated with the compound] results in increased inflammatory response, in Adipocytes (PMID 28649594)
- [Oleic Acid co-treated with the compound] results in increased lipid catabolic process, in Adipose Tissue (PMID 28649594)
- the compound inhibits the reaction [Ethanol results in increased lipid catabolic process], in Stomach (PMID 28849987)
- [Oleic Acid co-treated with the compound] results in increased necrotic cell death, in Adipocytes (PMID 28649594)
- [Dietary Fats co-treated with Dietary Sucrose co-treated with Sodium, Dietary co-treated with Cellulose deficiency co-treated with Folic Acid deficiency co-treated with Vitamin E deficiency co-treated with Vitamin D deficiency co-treated with the compound deficiency] affects regulation of DNA methylation, in Tail (PMID 27496716)
- [[Dietary Fats co-treated with Dietary Sucrose co-treated with Sodium, Dietary co-treated with Cellulose deficiency co-treated with Folic Acid deficiency co-treated with Vitamin E deficiency co-treated with Vitamin D deficiency co-treated with the compound deficiency] affects regulation of DNA methylation] which results in decreased methylation of ESR1 gene, in Tail (PMID 27496716)
- [[Dietary Fats co-treated with Dietary Sucrose co-treated with Sodium, Dietary co-treated with Cellulose deficiency co-treated with Folic Acid deficiency co-treated with Vitamin E deficiency co-treated with Vitamin D deficiency co-treated with the compound deficiency] affects regulation of DNA methylation] which results in increased methylation of IGF2 gene, in Tail (PMID 27496716)
- [the compound co-treated with Oleic Acid] results in increased triglyceride biosynthetic process, in Liver (PMID 26895660)
- [the compound co-treated with Palmitates] results in increased triglyceride biosynthetic process, in Liver (PMID 26895660)

Compound: Starch (MeSH D013213)
